Plce1, phospholipase C, epsilon 1 (Mus musculus)

Lipid-related gene in the LIPID MAPS Proteome Database (LMP002880). Gene ID 74055. UniProt Q8K4S1.

Synonyms: 4933403A21Rik; PLCepsilon; Plce; mKIAA1516
Alternate names: 1-phosphatidylinositol 4,5-bisphosphate phosphodiesterase epsilon-1; PLC-epsilon-1; phospholipase C-epsilon-1; phosphoinositide phospholipase C-epsilon-1; 1-phosphatidylinositol-4,5-bisphosphate phosphodiesterase epsilon-1
Map Location: 19 D1 19
EC Number: 3.1.4.11
Catalytic Activity: 1-phosphatidyl-1D-myo-inositol 4,5- bisphosphate + H(2)O = 1D-myo-inositol 1,4,5-trisphosphate + diacylglycerol. {ECO:0000269 PubMed:12752375}.
Cofactor: Name=Ca(2+); Xref=ChEBI:CHEBI:29108; Evidence={ECO:0000250};
Disruption Phenotype: Mice exhibit delayed onset and markedly reduced incidence of chemically induced skin squamous tumors. They also display cardiac malformations which mainly affects aortic and pulmonary valves and enhanced susceptibility to cardiac hypertrophy and fibrosis in response to chronic stress. {ECO:0000269 PubMed:15604236, ECO:0000269 PubMed:15743817}.
Enzyme Regulation: Activated by the heterotrimeric G-protein subunits GNA12, GNA13 and GNB1-GNG2. Activated by HRAS, RAP1A, RHOA, RHOB, RHOC, RRAS and RRAS2. Activated by the G(s)-coupled GPCRs ADRB2, PTGER1 and CHRM3 through cyclic-AMP formation and RAP2B activation. Inhibited by G(i)-coupled GPCRs (By similarity). {ECO:0000250}.
Function: The production of the second messenger molecules diacylglycerol (DAG) and inositol 1,4,5-trisphosphate (IP3) is mediated by activated phosphatidylinositol-specific phospholipase C enzymes. PLCE1 is a bifunctional enzyme which also regulates small GTPases of the Ras superfamily through its Ras guanine- exchange factor (RasGEF) activity. As an effector of heterotrimeric and small G-protein, it may play a role in cell survival, cell growth, actin organization and T-cell activation. {ECO:0000269 PubMed:12721365, ECO:0000269 PubMed:15604236, ECO:0000269 PubMed:15743817, ECO:0000269 PubMed:16293787}.
Induction: Up-regulated during the differentiation of neural precursor cells into neurons but not glial cells. Up-regulated in heart upon induced hypertrophy. {ECO:0000269 PubMed:12752375, ECO:0000269 PubMed:16293787}.
Similarity: Contains 1 C2 domain. {ECO:0000255 PROSITE- ProRule:PRU00041}.
Similarity: Contains 1 PI-PLC X-box domain. {ECO:0000255 PROSITE- ProRule:PRU00270}.
Similarity: Contains 1 PI-PLC Y-box domain. {ECO:0000255 PROSITE- ProRule:PRU00271}.
Similarity: Contains 1 Ras-GEF domain. {ECO:0000255 PROSITE- ProRule:PRU00168}.
Similarity: Contains 2 Ras-associating domains. {ECO:0000255 PROSITE-ProRule:PRU00166}.
Subcellular Location: Cytoplasm, cytosol {ECO:0000250}. Cell membrane {ECO:0000250}. Golgi apparatus membrane {ECO:0000250}. Note=Recruited to plasma membrane by activated HRAS and RAP2. Recruited to perinuclear membrane by activated RAP1A. Associates with Golgi membranes (By similarity). {ECO:0000250}.
Subunit: Interacts with GTP-bound HRAS, RAP1A, RAP2A, RAP2B and RHOA (By similarity). Interacts with IQGAP1. {ECO:0000250, ECO:0000269 PubMed:17086182}.
Tissue Specificity: Highly expressed in neurons and to a lower extent in skin, skeletal muscle and heart (at protein level). Expressed in the epidermis. {ECO:0000269 PubMed:15604236, ECO:0000269 PubMed:15743817}.
KEGG pathways: cAMP signaling pathway; Rap1 signaling pathway; Ras signaling pathway; Thyroid hormone signaling pathway
GO function: calcium ion binding (IEA); enzyme binding (ISS); guanyl-nucleotide exchange factor activity (IEA); phosphatidylinositol phospholipase C activity (ISS); phospholipase C activity (ISS); signal transducer activity (IEA)
GO process: activation of MAPK activity (ISS); glomerulus development (IEA); lipid catabolic process (IEA); phospholipase C-activating G-protein coupled receptor signaling pathway (ISS); regulation of G-protein coupled receptor protein signaling pathway (ISS); regulation of protein kinase activity (ISS); regulation of Ras protein signal transduction (ISS); small GTPase mediated signal transduction (IEA)
GO component: cytosol (ISS); Golgi apparatus (IEA); plasma membrane (ISS)
Domains: 1-phosphatidylinositol 4,5-bisphosphate phosphodiesterase epsilon-1; C2 domain; EF-hand domain pair; PLC-like phosphodiesterase, TIM beta/alpha-barrel domain; Phosphoinositide phospholipase C family; Phospholipase C, phosphatidylinositol-specific , X domain; Phospholipase C, phosphatidylinositol-specific, Y domain; Phospholipase C, phosphoinositol-specific, EF-hand-like; Ras guanine nucleotide exchange factor domain; Ras guanine-nucleotide exchange factors catalytic domain; Ras-association; Ubiquitin-related domain